Pathway: L-leucine biosynthesis
Organism: Staphylococcus aureus (strain bovine RF122 / ET3-1)

Class: Amino-acid biosynthesis

Sub-pathway: L-leucine from 3-methyl-2-oxobutanoate
Step 1 of 4: 2-isopropylmalate synthase, gene leuA (SAB1942), UniProt Q2YUF2, EC 2.3.3.13
  3-methyl-2-oxobutanoate + acetyl-CoA + H2O = (2S)-2-isopropylmalate + CoA + H(+) [RHEA:21524]
  Cofactors: Mn(2+)
  Location: Cytoplasm
  Function: Catalyzes the condensation of the acetyl group of acetyl-CoA with 3-methyl-2-oxobutanoate (2-ketoisovalerate) to form 3-carboxy-3-hydroxy-4-methylpentanoate (2-isopropylmalate).
  Evidence for the pathway: by sequence model
Step 2 of 4: 3-isopropylmalate dehydratase large subunit, gene leuC (SAB1944), UniProt Q2YUF0, EC 4.2.1.33
  (2R,3S)-3-isopropylmalate = (2S)-2-isopropylmalate [RHEA:32287]
  Cofactors: [4Fe-4S] cluster
  Function: Catalyzes the isomerization between 2-isopropylmalate and 3-isopropylmalate, via the formation of 2-isopropylmaleate.
  Evidence for the pathway: by sequence model
Step 2 of 4: 3-isopropylmalate dehydratase small subunit, gene leuD (SAB1945), UniProt Q2YUE9, EC 4.2.1.33
  (2R,3S)-3-isopropylmalate = (2S)-2-isopropylmalate [RHEA:32287]
  Function: Catalyzes the isomerization between 2-isopropylmalate and 3-isopropylmalate, via the formation of 2-isopropylmaleate.
  Evidence for the pathway: by sequence model
Step 3 of 4: 3-isopropylmalate dehydrogenase, gene leuB (SAB1943), UniProt Q2YUF1, EC 1.1.1.85
  (2R,3S)-3-isopropylmalate + NAD(+) = 4-methyl-2-oxopentanoate + CO2 + NADH [RHEA:32271]
  Cofactors: Mg(2+), Mn(2+)
  Location: Cytoplasm
  Function: Catalyzes the oxidation of 3-carboxy-2-hydroxy-4-methylpentanoate (3-isopropylmalate) to 3-carboxy-4-methyl-2-oxopentanoate. The product decarboxylates to 4-methyl-2 oxopentanoate.
  Evidence for the pathway: by sequence model
